Pathway figure: KDEL ligand and receptor in chaperone retrieval and retention within the ER and escape into the cytosol
Paper: Mechanisms of Translocation of ER Chaperones to the Cell Surface and Immunomodulatory Roles in Cancer and Autoimmunity. Valerie R. Wiersma, et al. Front Oncol. 2015;5:7. PMC4310273, F3
Possible Mus musculus genes, matched automatically to the figure's text: Src, gs, Gs

Caption: The role of KDEL ligand and receptor in chaperone retrieval and retention within the ER and escape into the cytosol. Within the ER, membrane bound and soluble chaperones assist in the folding (not shown) and transport of glycoproteins to the cell surface. During this process the chaperones, e.g., calreticulin (CRT) escort their cargos between the ER and Golgi complex. Upon chaperone docking to the KDEL receptors (KDELR) via their KDEL ligand, the KDELR activates a number of G proteins (βγ, Gq, and Gs) and kinases (PKC, PKA, and Src), which allows released proteins to be transported via the secretory anterograde pathway toward the plasma membrane, while chaperones are returned to the ER via a retrograde pathway. There are a number of situations in which the process of chaperones interacting with their KDEL receptors might be impaired. During ER stress induced by tumorgenesis, the ER chaperone production increases and may lead to increased saturation of the KDEL receptors with chaperones. In addition, the optimum acid pH can increase during cell stress reducing KDEL ligand/receptor interaction. In hematopoietic cells carrying Type I (52 bp deletion) and Type II (5 bp insertion) mutations in the carboxyl terminus of calreticulin, may result in lack of binding of chaperones to the KDEL receptors. This leaves the chaperones vulnerable to being trafficked by a number of secretory and alternative mechanisms into the cytosol and ultimately out of the cell.
